Pathway figure: RAS-MAPK pathway epigenetic activation in cancer: miRNAs in action
Paper: RAS-MAPK pathway epigenetic activation in cancer: miRNAs in action. Julien Masliah-Planchon, et al. Oncotarget. 2016 Jun 21;7(25):38892-38907. PMC5122439, F2
Candidate Homo sapiens genes, from OCR of the figure and alias matching: EGFR, IGF1R, GRB2, SPRED1, GAB1, RASA1, SOS1, KRAS, HRAS, ARAF, BRAF
Candidate Mus musculus genes, from OCR of the figure and alias matching: Mir206, Egfr, Igf1r, Grb2, Spred1, Gab1, Rasa1, Sos1, Kras, Hras, Nras, Araf, Braf

Caption: . An overview of RAS-MAPK pathway regulation by microRNAs.
